C1b-C1c:*-N1a:C1c+C1c-C1b+C1c; C1c-C1b:N1a-*:C1b+C6a-C1c+C6a; N1a-N1a:C1c+*-*+C1c:*-*
KEGG reaction class RC00449 (atom-type changes at the reaction centre, the different atoms and the matched atoms)

## Substrate-product pairs
  L-Leucine / (3R)-beta-Leucine

## Reactions
  L-Leucine <=> (3R)-beta-Leucine (R01091)
